Insulin resistance-induced diabetes heart disease (DHD)
Primordial Drivers of Diabetes Heart Disease: Comprehensive Insights into Insulin Resistance. Yajie Fan, et al. Diabetes Metab J. 2024 Jan;48(1). PMC10850268, F2

Mechanisms of insulin resistance-induced diabetes heart disease (DHD). Insulin resistance affects the progression of DHD by altering cardiovascular risk factors and reducing the insulin signaling pathway, causing a number of cardiovascular diseases such as myocardial fibrosis, ventricular hypertrophy, atherosclerosis, impaired myocardial systolic and diastolic function, and hypertension. INS, insulinase-like proteases; NF-κB, nuclear factor-κB; NET, neutrophil extracellular trap; VSMC, vascular smooth muscle cells; GLUT-4, glucose transporter-4; CD36, cluster differentiation protein 36; FFA, free fatty acid; ROS, reactive oxygen species; ATP, adenosine triphosphate

Automatic matches of the figure's words to Homo sapiens gene names (unchecked): NFKB1, MAPK8, MAPK9, MAPK10, SPINK5, SLC2A4, CD36, FOXM1, INS, DDX4, ATP8A2
